Automatic matches of the figure's words to Homo sapiens gene names (unchecked): TIGIT, GRB2, CD226
Automatic matches of the figure's words to Mus musculus gene names (unchecked): Tigit, Grb2, Cd226

Caption: The comprehensive mechanisms of TIGIT/CD155 axis mediated in the immune system in various models and biological contexts. (A) After TIGIT expressed on NK cells binds to CD155, the intracellular immunoreceptor (ITT)-like motif of TIGIT is phosphorylated at Tyr255 and interacts with Grb2, which terminates MAPK and PI3K signaling via recruiting SHIIP1, leading to the inhibition of NK cell function. (B) TIGIT/CD155 axis directly induces CD8+T cell exhaustion by recruiting SHIP1 and SHP2 phosphatase. (C) Tumor cells restrict NK and CD8+T cell activity using the Fap2 protein of F.nucleatum bacteria to interact with TIGIT. (D) The deletion of CD226 enhances TIGIT/CD155 signaling, thereby maintaining the immunosuppressive function of Tregs with the inhibition of the AKT-mTORC1 pathway. (E) After TIGIT/CD155 ligation, the transcription factor CEBPα promotes the transcription of the soluble effector molecule fibrinogen-like protein 2 (Fgl2), thereby the hypersecretion of Fgl2 in Tregs facilitates the suppression of pro-inflammatory Th1 and Th17 cells. (F) The binding of CD155 to TIGIT on dendritic cells (DC) induces the production of IL-10 and inhibits the production of IL-12, which directly leads to the DC maturation and indirectly reduces the proliferation and function of T cells. (G) TIGIT expressed on specific B cell subsets binds to CD155 expressed on DC, leading to the decreased expression of IL-12, IL-16 and CCR7, thereby inhibiting the maturation and pro-inflammatory response of DC.
Paper: Role of CD155/TIGIT in Digestive Cancers: Promising Cancer Target for Immunotherapy. Daijun Wang, et al. Front Oncol. 2022;12:844260. PMC9005749, F2
Pathway figure: CD155/TIGIT in Digestive Cancers: Promising Cancer Target for Immunotherapy
